A KEGG ortholog group

This ortholog is zinc finger MYM-type protein 5.
KEGG ortholog K24676
Symbol: ZMYM5

Genes in model organisms:
* Homo sapiens (human): ZMYM5
* Rattus norvegicus (rat): Zmym5
